Class: protein

Ligands:
OBT076 (antibody, binding, selective; human; PMID 31227646)

Target: lymphocyte antigen 75
Family: Lymphocyte antigens
Genes: human LY75; mouse Ly75; rat Ly75